MNXR168272: reaction in the MetaNetX namespace

Reaction: 2 Fe(II)-[cytochrome b5] (MNXM1090125) + N-octanoylsphinganine (MNXM147208) + O2 (MNXM735438) = 2 Fe(III)-[cytochrome b5] (MNXM1090126) + N-octanoyl-4-hydroxysphinganine (MNXM147207) + H2O (WATER)
Not balanced or not checked.
Compounds:
- Fe(II)-[cytochrome b5] (MNXM1090125; rheaG:10438)
- N-octanoylsphinganine (MNXM147208; chebi:82841), C26H53NO3, charge 0, SMILES CCCCCCCCCCCCCCC[C@@H](O)[C@H](CO)NC(=O)CCCCCCC
- O2 (MNXM735438; chebi:15379), O2, charge 0, SMILES O=O
- Fe(III)-[cytochrome b5] (MNXM1090126; rheaG:10439)
- N-octanoyl-4-hydroxysphinganine (MNXM147207; chebi:82842), C26H53NO4, charge 0, SMILES CCCCCCCCCCCCCC[C@@H](O)[C@@H](O)[C@H](CO)NC(=O)CCCCCCC
- H2O (WATER; mnx:WATER), H2O, charge 0, SMILES [H]O[H]

The same reaction in each source database:
- Rhea 43116: N-octanoylsphinganine + 2 Fe(II)-[cytochrome b5] + O2 + 2 H(+) = N-octanoyl-4-hydroxysphinganine + 2 Fe(III)-[cytochrome b5] + H2O
